siroheme biosynthesis

Organism: Arabidopsis thaliana
Source: AraCyc PMN 17

Identifier: PWY-5194
Pathway class: Porphyrin Compound Biosynthesis
Part of: superpathway of proto-and siroheme biosynthesis
Linked pathways: uroporphyrinogen-III -> heme b biosynthesis I (aerobic) -> uroporphyrinogen-III I (from glutamate)
References: PMID 4583265, 9006913, 14633982, 17416636, 8953249, 10948265, 15545265, 8994874, 21969545, 2407558, 1856165, 11980703, 7945210, 24673795

Summary:
Supporting evidence for this pathway in Arabidopsis thaliana col: This pathway is on the list of Accept-If-Predicted Pathways (AIPP) generated for the COMET project, which includes pathways that are present widely throughout the plant kingdom. The AIPP list contains pathways that are automatically accepted if they are predicted for any plant species database. However, AIPP pathways are not automatically imported into databases if they are not predicted by the Pathologic program. Summary from MetaCyc: General Background Siroheme is an iron-containing isobacteriochlorin, a modified tetrapyrrole similar in structure to both heme and chlorophyll that was discovered in 1973 [PMID 4583265]. Siroheme is covalently coupled to an iron-sulfur cluster ([FeS]) to form an electronically integrated metallo-cofactor for delivering electrons to substrate. Siroheme is found as a prosthetic group of several enzymes, including sulfite and nitrite reductases, which catalyze the six-electron reductions of sulfite to sulfide and nitrite to ammonia, respectively. Assimilatory sulfite reductases (see Escherichia coli SULFITE-REDUCT-ENZRXN) are found in bacteria, fungi and plants but not in animals, while dissimilatory sulfite reductases are found in diverse sulfate-reducing eubacteria (see Desulfovibrio gigas dissimilatory sulfite reductase) and some species of thermophilic archaebacteria (see Archaeoglobus fulgidus dissimilatory sulfite reductase) [PMID 8994874]. Siroheme is also an intermediate in the biosynthesis of ferroheme d1 in denitrifying bacteria, and in an alternative heme b biosynthesis pathway found in many archaea and sulfate reducing bacteria [PMID 21969545]. About This Pathway Siroheme biosynthesis starts by the same route as other tetrapyrroles, the synthesis of the intermediate uroporphyrinogen-III (see tetrapyrrole biosynthesis pathways). Uroporphyrinogen-III is an important branch point: its methylation directs it toward siroheme, cobalamin or factor F430 synthesis, while decarboxylation directs it toward the synthesis of chlorophyl and heme [PMID 14633982]. For siroheme synthesis, successive methylation at positions 2 and 7 forms precorrin-1 and precorrin-2 (also known as dihydrosirohydrochlorin), respectively [PMID 2407558]. The enzyme that catalyzes the two methylation reactions, uroporphyrin III methyltransferase, requires S-adenosyl-L-methionine as a methyl donor, and has been characterized from several sources including bacteria [PMID 1906874, 2546914], archaea [PMID 1856165], and higher plants [PMID 8953249]. To complete the synthesis of siroheme, precorrin-2 is oxidized to sirohydrochlorin and then chelated with ferrous iron. The first three intermediates are also intermediates in cobalamine biosynthesis (see adenosylcobalamin biosynthesis I (anaerobic)), and thus the committed step in the pathway is the ultimate one, catalyzed by EC 4.99.1.4. There are many variations of the enzymes catalyzing this pathway. In some bacteria (for example in the Gram-positive Bacillus subtilis) the transformation of uroporphyrinogen-III into siroheme is catalyzed by three separate enzymes (uroporphyrin III methyltransferase, dihydrosirohydrochlorin dehydrogenase and sirohydrochlorin ferrochelatase) [PMID 12408752, 10217486]. In other organisms, such as the yeast Saccharomyces cerevisiae, the last two reactions are catalyzed by a single bifunctional enzyme [PMID 11980703]. Yet in other organisms, such as Escherichia coli, a single trifunctional enzyme (uroporphyrin III C-methyltransferase [multifunctional]) catalyzes all four reactions [PMID 7945210]. Organisms that use siroheme for heme d1 biosynthesis often have very different enzymes for synthesizing siroheme. For example, in P. denitrificans the nirE gene, which is located in the heme d1 biosynthetic cluster, encodes the methyltransferase that catalyzes the first step, and a different ferrocheletase (Pdne_2332) that is not related to the cheletases mentioned above catalyzes the last step (the identity of the dehydrogenase is still not known in these organisms) [PMID 24673795].

Reaction steps:
1. S-adenosyl-L-methionine + uroporphyrinogen-III => H+ + S-adenosyl-L-homocysteine + precorrin-1 (EC 2.1.1.107)
   enzyme: uroporphyrin-III C-methyltransferase, encoded by AT5G40850
2. S-adenosyl-L-methionine + precorrin-1 => S-adenosyl-L-homocysteine + precorrin-2 (EC 2.1.1.107)
   enzyme: uroporphyrin-III C-methyltransferase, encoded by AT5G40850
3. precorrin-2 + NAD+ => 2 H+ + sirohydrochlorin + NADH (EC 1.3.1.76)
   no enzyme is linked to this step in the database
4. sirohydrochlorin + Fe2+ => 2 H+ + siroheme (EC 4.99.1.4)
   enzyme: sirohydrochlorin ferrochelatase, encoded by AtSirB (AT1G50170); located in chloroplast; evidence: PMID 15545265. Note: The cDNA encoding sirohydrochlorin ferrochelatase (AtSirB) has been identified and characterized in Arabidopsis thaliana. The molecular function of inserting ferrous ion into sirohydrochlorin to generate siroheme has been proven by functional complementation of a sirohydrochlorin ferrochelatase deficient strain of E. coli and by characterizing the purified, recombinant protein expressed in this bacterium. AtSirB has an integral Fe-S center which has been discussed in terms of a close association with the metabolism of sulfur and iron.The subcellular location in the chloroplast has been determined by confocal microscopy using a GFP-fusion protein in transgenic tobacco leaf cells. The characterization of sirohydrochlorin ferrochelatase underlines the involvement of single enzymes to each step of the siroheme biosynthesis and distinguishes this process in plants from the otherwise exact reaction sequence observed in some bacteria [PMID 15545265].

Genes (2): UPM1, SIRB
